Slc10a2 (solute carrier family 10 member 2)
Rattus norvegicus, PhosphoSitePlus regulatory sites

Protein type: Membrane protein, integral; Membrane protein, multi-pass; Transporter
UniProt: Q62633

Modified sites with a known effect (2):
- S335 phosphorylation: NDMDPMPsFQETNKG | function: protein degradation | PMID 15304498
- T339 phosphorylation: PMPSFQEtNKGFQPD | function: protein degradation | PMID 15304498
